mmu-miR-26b-3p
Mus musculus, miRTarBase

Content: experimentally tested microRNA to target interactions; genes are those of the organism named

Repressed targets with strong evidence (1):
- mt-Co2 (cytochrome c oxidase II, mitochondrial): Luciferase reporter assay, qRT-PCR, Western blot (site UACUUGA, AUGAACU); PMID 26371058
